# PLLP, plasmolipin (Homo sapiens)

Lipid-related gene in the LIPID MAPS Proteome Database (LMP005897). Gene ID 51090. UniProt Q9Y342.

Synonyms: PMLP; TM4SF11
Alternate names: plasmolipin; plasma membrane proteolipid (plasmolipin); transmembrane 4 superfamily member 11 (plasmolipin)
Map Location: 16q13
Function: Appears to be involved in myelination. Could also participate in ion transport events as addition of plasmolipin to lipid bilayers induces the formation of ion channels, which are voltage-dependent and K(+)-selective (By similarity).
Similarity: Belongs to the MAL family.
Similarity: Contains 1 MARVEL domain. {ECO
Subcellular Location: Membrane; Multi-pass membrane protein.
Subunit: Hexamer arranged as a trimer of two plasmolipin subunits.
GO process: ion transport (IEA); myelination (IEA); response to wounding (IEA)
GO component: compact myelin (IEA); extracellular vesicular exosome (IDA); integral component of membrane (IEA); membrane raft (IEA)
Domains: Marvel domain; Myelin and lymphocyte (MAL) protein